galactose H+ symporter (Galactose-proton symporter, galP, UniProt P0AEP1)

Organism: Escherichia coli K-12

Transport
β-D-Galactose: Periplasmic Space => Cytosol; Hydrogen Ion: Periplasmic Space => Cytosol; transporter in Inner Membrane
β-D-Galactose: Extracellular Space => Periplasmic Space; Hydrogen Ion: Extracellular Space => Periplasmic Space; transporter in Outer Membrane

Function
Involved in transmembrane transporter activity. Uptake of galactose across the boundary membrane with the concomitant transport of protons into the cell (symport system).